3-deacetyl-3-(1-hydroxyethyl)-bacteriochlorophyllide g (cpd34001) in ModelSEED biochemistry

formula C35H34MgN4O6, charge -2, mass 630.982; SMILES C/C=c1/c2[n]3->[Mg]45<-[N]6=C(C=c7c(C)c(C(C)O)c([n]74)=Cc3[c-]1C)[C@@H](C)[C@H](CCC(=O)[O-])C6=C1c3c(c(C)c([n]35)C=2)C(=O)C1C(=O)OC

MetaCyc CPD-18887

Consumed in:
- 3-deacetyl-3-(1-hydroxyethyl)-bacteriochlorophyllide g <=> H2O + bacteriochlorophyllide g (rxn43361)
- NAD + 3-deacetyl-3-(1-hydroxyethyl)-bacteriochlorophyllide g <=> NADH + H+ + bacteriochlorophyllide b (rxn45588)